Organism: Homo sapiens

Receptors in cell-cell communication lists:
- NOTCH1 (Neurogenic locus notch homolog protein 1): listed by LIANA consensus, connectomeDB2020; secreted ligand; PMID 30321499
- NOTCH3 (Neurogenic locus notch homolog protein 3): listed by ConnectomeDB2025; PMID 30321499

Ligand: YBX1
Protein name: Y-box-binding protein 1